Pathway figure: Excretory/secretory proteins inhibit host immune responses by downregulating the TLR4/NFKB/MAPKs signaling pathway: A possible mechanism of immune evasion in parasitic nematode Haemonchus contortus
Paper: Excretory/secretory proteins inhibit host immune responses by downregulating the TLR4/NF-κB/MAPKs signaling pathway: A possible mechanism of immune evasion in parasitic nematode Haemonchus contortus . Zhaohai Wen, et al. Front Immunol. 2022;13:1013159. PMC9551057, F8
Possible Homo sapiens genes, matched automatically to the figure's text: MYD88, STAT3, IL10, APC

Caption: HcESPs suppress goat immune function: a possible mechanism of immune evasion in Haemonchus contortus (Charting with BioRender.com software). HcESPs suppress adaptive immunity by upregualtion of Treg cells, inhibiting the antigen presenting cells, and promoting the shift of macrophages from pro-inflammatory type (M1) to anti-inflammatory type (M2). In addition, HcESP suppresses innate immunity by inhibiting TLR4//NF-κB pathway and activating IL-10/STAT3 pathway, which result in downregulated inflammatory responses.
